A KEGG ortholog group

Functional classification
KEGG Orthology (KO) > Not Included in Pathway or Brite > Unclassified: signaling and cellular processes > Signaling proteins

Name of this ortholog: insulin-like 6
KEGG ortholog K05255
Symbol: INSL6

Genes in model organisms
Homo sapiens (human): INSL6
Mus musculus (house mouse): Insl6
Rattus norvegicus (rat): Insl6

References
Lok S et al. Identification of INSL6, a new member of the insulin family that is expressed in the testis of the human and rat. Biol Reprod 62:1593-9 (2000) doi:10.1095/biolreprod62.6.1593
